methyl-Co(III)-[methylated-thiol-specific corrinoid protein] + coenzyme M = Co(I)-[methylated-thiol-specific corrinoid protein] + methyl-coenzyme M + H(+)
Rhea reaction RHEA:47192

Left side:
- methyl-Co(III)-[methylated-thiol-specific corrinoid protein]: GENERIC:11762; reactive part methyl-Co(III) (CHEBI:85035)
- coenzyme M [coenzyme M(1−)]: CHEBI:58319; formula C2H5O3S2, charge -1; SMILES O=S(=O)([O-])CCS
Right side:
- Co(I)-[methylated-thiol-specific corrinoid protein]: GENERIC:11761; reactive part Co(+) (CHEBI:85033)
- methyl-coenzyme M [methyl-CoM(1−)]: CHEBI:58286; formula C3H7O3S2, charge -1; SMILES CSCCS(=O)(=O)[O-]
- H(+) [hydron]: CHEBI:15378; formula H, charge 1; SMILES [H+]
Reaction SMILES (left to right): C[Co+2].O=S(=O)([O-])CCS>>[Co+].CSCCS(=O)(=O)[O-].[H+]
Status: approved, chemically balanced.
Cross-references: MetaCyc RXN-8126; KEGG R10000
Comment: RHEA:47192 part of RHEA:32667 As the precise nature of the corrinoid is not known, it has not been included in the reactive part of the [methylated-thiol-specific corrinoid protein] macromolecule.

Literature: PMID:11073950, PMID:8932317
